MNXR193876: reaction in the MetaNetX namespace

Reaction: H(+) (MNXM1) [side 1] + ADP (MNXM40333) [side 1] + a phosphatidylcholine (MNXM726688) [side 2] + phosphate (MNXM9) [side 1] = ATP (MNXM3) [side 1] + a phosphatidylcholine (MNXM726688) [side 1] + H2O (WATER) [side 1]
Mass and charge balanced. Transport between compartments.
Compounds:
- H(+) (MNXM1; mnx:PROTON), H, charge 1, SMILES [H+]
- ADP (MNXM40333; chebi:456216), C10H12N5O10P2, charge -3, SMILES NC1=NC=NC2=C1N=CN2[C@@H]1O[C@H](COP(=O)([O-])OP(=O)([O-])[O-])[C@@H](O)[C@H]1O
- a phosphatidylcholine (MNXM726688; metacycM:PHOSPHATIDYLCHOLINE), C10H19NO8P*2, charge 1, SMILES [*]C(=O)OC[C@H](COP(=O)(O)OCC[N+](C)(C)C)OC([*])=O
- phosphate (MNXM9; chebi:43474), HO4P, charge -2, SMILES [H]OP(=O)([O-])[O-]
- ATP (MNXM3; chebi:30616), C10H12N5O13P3, charge -4, SMILES NC1=NC=NC2=C1N=CN2[C@@H]1O[C@H](COP(=O)([O-])OP(=O)([O-])OP(=O)([O-])[O-])[C@@H](O)[C@H]1O
- H2O (WATER; mnx:WATER), H2O, charge 0, SMILES [H]O[H]
EC numbers: 7.6.2

The same reaction in each source database:
- MetaCyc RXN-22393: a phosphatidylcholine [inside] + ATP [inside] + H2O [inside] => a phosphatidylcholine [outside] + ADP [inside] + phosphate [inside] + H+ [inside]
